T-LGL Survival Network 2011 (SBML model, repository KevinJChen/cellcollective) (part 2 of 3)

Publication: PMID 22102804

The blood cancer T cell large granular lymphocyte (T-LGL) leukemia is a chronic disease characterized by a clonal proliferation of cytotoxic T cells. As no curative therapy is yet known for this disease, identification of potential therapeutic targets is of immense importance. In this paper, we perform a comprehensive dynamical and structural analysis of a network model of this disease. By employing a network reduction technique, we identify the stationary states (fixed points) of the system, representing normal and diseased (T-LGL) behavior, and analyze their precursor states (basins of attraction) using an asynchronous Boolean dynamic framework. This analysis identifies the T-LGL states of 54 components of the network, out of which 36 (67%) are corroborated by previous experimental evidence and the rest are novel predictions. We further test and validate one of these newly identified states experimentally. Specifically, we verify the prediction that the node SMAD is over-active in leukemic T-LGL by demonstrating the predominant phosphorylation of the SMAD family members Smad2 and Smad3. Our systematic perturbation analysis using dynamical and structural methods leads to the identification of 19 potential therapeutic targets, 68% of which are corroborated by experimental evidence. The novel therapeutic targets provide valuable guidance for wet-bench experiments. In addition, we successfully identify two new candidates for engineering long-lived T cells necessary for the delivery of virus and cancer vaccines. Overall, this study provides a bird's-eye-view of the avenues available for identification of therapeutic targets for similar diseases through perturbation of the underlying signal transduction network.

- Proliferation [cytosol]: symbol S_38; initial 0; levels 0-1. Cell Event [1]
- MCL1 [cytosol]: symbol S_39; initial 0; levels 0-1. myeloid cell leukemia sequence 1 (BCL2-related) UniProt AccessionID: Q07820 For more info:
- FasL [cytosol]: symbol S_40; initial 0; levels 0-1. Fas ligand (TNF superfamily, member 6) UniProt Accession ID: P48023
- SMAD [cytosol]: symbol S_41; initial 0; levels 0-1. small mothers against decapentaplegic 2 UniProt AccessionID: Q15796
- BID [cytosol]: symbol S_42; initial 0; levels 0-1. BH3 interacting domain death agonist [Homo sapiens (human)] UniProt Accession ID: P55957
- Cytoskeleton_signaling [cytosol]: symbol S_43; initial 0; levels 0-1. Indication of the cellular activities
- GZMB [cytosol]: symbol S_44; initial 0; levels 0-1. Granzyme B (granzyme 2, cytotoxic T-lymphocyte-associated serine esterase 1) [Homo sapiens (human)]
- PDGFR [cytosol]: symbol S_45; initial 0; levels 0-1. platelet-derived growth factor receptor, alpha polypeptide UniProt AccessionID: P09619
- GPCR [cytosol]: symbol S_47; initial 0; levels 0-1. G protein coupled receptors (mouse) UniProt AccessionID: P35413
- FYN [cytosol]: symbol S_48; initial 0; levels 0-1. FYN oncogene related to SRC, FGR, YES
- Fas [cytosol]: symbol S_49; initial 0; levels 0-1. Fas (TNF receptor superfamily, member 6) Uniprot ID: P25445
- FLIP [cytosol]: symbol S_50; initial 0; levels 0-1. FLICE inhibitory protein/ CASP8 and FADD-like apoptosis regulator For more info:
- NFAT [cytosol]: symbol S_52; initial 0; levels 0-1. nuclear factor of activated T-cells, cytoplasmic, calcineurin-dependent (NFAT homolog)
- IL2RA [cytosol]: symbol S_54; initial 0; levels 0-1. Formation of the interleukin 2 high affinity receptor complex with the interleukin 2 receptor: alpha, beta, gamma
- IFNG [cytosol]: symbol S_55; initial 0; levels 0-1. Interferon, gamma [Homo sapiens(human)] UniProt Accession ID: P01579 Gene
- TNF [cytosol]: symbol S_56; initial 0; levels 0-1. tumor necrosis factor (TNF superfamily, member 2) UniProt Accession ID: P01375
- RAS [cytosol]: symbol S_57; initial 0; levels 0-1. Raspberry Ras-like protein 2 (RAS) UniProt ID: P04388 Gene Name: ras
- CTLA4 [cytosol]: symbol S_58; initial 0; levels 0-1. cytotoxic T-lymphocyte-associated protein 4 UniProt AccessionID: P16410 Gene Name: CTLA4
- JAK [cytosol]: symbol S_59; initial 0; levels 0-1. Janus kinase 1 (a protein tyrosine kinase) UniProt AccessionID: P23458 Janus kinase 2 (a protein tyrosine kinase) UniProt AccessionI
- BclxL [cytosol]: symbol S_60; initial 0; levels 0-1. Bcl-2-like protein 1 (BCL2L1) UniProt Accession ID: Q07817 B-cell CLL/lymphoma2 (BCL2) UniProt Accession ID: P10415

Logical rules
- IL2RB [cytosol]: level 1 if S_8 = 1 and (S_27 = 1 or S_32 = 1) and not (S_28 = 1); otherwise 0
   inputs: IL2RBT [cytosol] (activates), IL15 [extracellular] (activates), Apoptosis [cytosol] (inhibits), IL2 [cytosol] (activates)
   Il2RBT in conjunction with either IL15 or IL2 positively regulates IL2RB [1, 2, 3, 4, 5].Apoptosis negatively regulates IL2RB.
- TBET [cytosol]: level 1 if S_2 = 1 and not (S_28 = 1) or S_59 = 1 and not (S_28 = 1); otherwise 0
   inputs: TBET [cytosol] (activates), JAK [cytosol] (activates), Apoptosis [cytosol] (inhibits)
   TBET positively regulates itself [1, 3]. JAK positively regulates TBET [1, 2, 3]. Apoptosis negatively regulates TBET.
- TRADD [cytosol]: level 1 if S_56 = 1 and not (S_12 = 1 or S_28 = 1 or S_7 = 1); otherwise 0
   inputs: TNF [cytosol] (activates), IAP [cytosol] (inhibits), Apoptosis [cytosol] (inhibits), A20 [cytosol] (inhibits)
   TNF positively regulates TRADD [1, 4]]. A20 directly inhibits TRADD [1, 3, 4]. IAP directly inhibits TRADD [1, 2, 4]. Apoptosis negatively regulates TRADD.
- Caspase [cytosol]: level 1 if S_44 = 1 and S_42 = 1 and not (S_28 = 1 or S_7 = 1) or S_34 = 1 and not (S_28 = 1) or S_3 = 1 and S_42 = 1 and not (S_28 = 1 or S_7 = 1); otherwise 0
   inputs: DISC [cytosol] (activates), GZMB [cytosol] (activates), IAP [cytosol] (inhibits), Apoptosis [cytosol] (inhibits), BID [cytosol] (activates), TRADD [cytosol] (activates)
   BID in conjunction with either TRADD or GZMB positively regulates Caspase [1, 2, 6, 7, 8, 9, 10]. DISC positively regulates Caspase [1, 2, 10]. IAP negatively regulates Caspase [1, 3, 4, 5, 10]. Apoptosis negatively regulates Caspase.
- LCK [cytosol]: level 1 if S_23 = 1 and not (S_28 = 1 or S_22 = 1) or S_1 = 1 and not (S_28 = 1 or S_22 = 1) or S_51 = 1 and not (S_28 = 1); otherwise 0
   inputs: Apoptosis [cytosol] (inhibits), IL2RB [cytosol] (activates), ZAP70 [cytosol] (inhibits), TCR [cytosol] (activates), CD45 [extracellular] (activates)
   CD45 activates LCK [1, 2, 5, 8]. IL2RB activates LCK [1, 7, 8]. TCR activates LCK [1, 2, 4, 5, 6, 8]. ZAP70 negatively regulates LCK [1, 8]Apoptosis negatively regulates LCK.
- sFas [cytosol]: level 1 if S_25 = 1 and S_26 = 1 and not (S_28 = 1); otherwise 0
   inputs: S1P [cytosol] (activates), Apoptosis [cytosol] (inhibits), FasT [cytosol] (activates)
   FasT in conjunction with S1P positively regulates sFas [1, 2]. Apoptosis negatively regulates sFas.
- IAP [cytosol]: level 1 if S_14 = 1 and not (S_42 = 1 or S_28 = 1); otherwise 0
   inputs: Apoptosis [cytosol] (inhibits), NFKB [cytosol] (activates), BID [cytosol] (inhibits)
   NFKB activates the transcription of IAP [1, 2, 3, 4]. BID negatively regulates IAP [1, 4]. Apoptosis negatively regulates IAP.
- IL2RBT [cytosol]: level 1 if S_30 = 1 and S_2 = 1 and not (S_28 = 1); otherwise 0
   inputs: TBET [cytosol] (activates), ERK [cytosol] (activates), Apoptosis [cytosol] (inhibits)
   ERK and TBET in conjunction activates IL2RBT [1, 2, 3, 4, 5].Apoptosis negatively regulates IL2RBT.
- CREB [cytosol]: level 1 if S_30 = 1 and S_55 = 1 and not (S_28 = 1); otherwise 0
   inputs: ERK [cytosol] (activates), Apoptosis [cytosol] (inhibits), IFNG [cytosol] (activates)
   ERK positively regulates CREB [1, 3, 4, 5]. IFN positively regulates CREB [1, 2, 5].Apoptosis negatively regulates CREB.
- STAT3 [cytosol]: level 1 if S_59 = 1 and not (S_28 = 1); otherwise 0
   inputs: JAK [cytosol] (activates), Apoptosis [cytosol] (inhibits)
   JAK positively regulates STAT3 [1, 2, 3, 4].Apoptosis negatively regulates STAT3.
- A20 [cytosol]: level 1 if S_14 = 1 and not (S_28 = 1); otherwise 0
   inputs: Apoptosis [cytosol] (inhibits), NFKB [cytosol] (activates)
   NFKB positively regulates A20 [1, 2]. Apoptosis negatively regulates A20.
- SOCS [cytosol]: level 1 if S_59 = 1 and not (S_32 = 1 or S_27 = 1 or S_28 = 1); otherwise 0
   inputs: IL15 [extracellular] (inhibits), JAK [cytosol] (activates), Apoptosis [cytosol] (inhibits), IL2 [cytosol] (inhibits)
   JAK positively regulates SOCS [1, 2, 3]. IL15 negatively regulates SOCS [1, 3]. IL2 negatively regulates SOCS [1, 3]Apoptosis negatively regulates SOCS.
- NFKB [cytosol]: level 1 if S_50 = 1 and S_7 = 1 and S_3 = 1 and not (S_28 = 1) or S_31 = 1 and not (S_28 = 1) or S_15 = 1 and not (S_28 = 1); otherwise 0
   inputs: IAP [cytosol] (activates), FLIP [cytosol] (activates), PI3K [cytosol] (activates), Apoptosis [cytosol] (inhibits), TPL2 [cytosol] (activates), TRADD [cytosol] (activates)
   PI3K positively regulates NFKB [1, 3]. TPL2 positively regulates NFKB [1, 3]. FLIP in conjunction with TRADD and IAP positively regulates NFKB [1, 2, 3].Apoptosis negatively regulates NFKB.
- TPL2 [cytosol]: level 1 if S_31 = 1 and S_56 = 1 and not (S_28 = 1) or S_21 = 1 and not (S_28 = 1); otherwise 0
   inputs: TNF [cytosol] (activates), PI3K [cytosol] (activates), Apoptosis [cytosol] (inhibits), TAX [extracellular] (activates)
   TAX positively regulates Tpl2 [1, 4, 5]. PI3K in conjunction with TNF positively regulates Tpl2 [1, 2, 3, 5]. Apoptosis negatively regulates Tpl2.
- GRB2 [cytosol]: level 1 if S_1 = 1 and not (S_28 = 1) or S_22 = 1 and not (S_28 = 1); otherwise 0
   inputs: Apoptosis [cytosol] (inhibits), IL2RB [cytosol] (activates), ZAP70 [cytosol] (activates)
   ZAP70 positively regulates Grb2 [1, 3]. IL2RB positively regulates Grb2 [1, 2, 3].Apoptosis negatively regulates Grb2.
- MEK [cytosol]: level 1 if S_57 = 1 and not (S_28 = 1); otherwise 0
   inputs: Apoptosis [cytosol] (inhibits), RAS [cytosol] (activates)
   RAS positively regulates Mek [1, 2].Apoptosis negatively regulates MEK.
- GAP [cytosol]: level 1 if S_45 = 1 and S_18 = 1 and not (S_32 = 1 or S_27 = 1 or S_28 = 1) or S_57 = 1 and not (S_32 = 1 or S_27 = 1 or S_28 = 1); otherwise 0
   inputs: PDGFR [cytosol] (activates), IL15 [extracellular] (inhibits), Apoptosis [cytosol] (inhibits), GAP [cytosol] (activates), IL2 [cytosol] (inhibits), RAS [cytosol] (activates)
   RAS positively regulates GAP [1, 2, 4]. GAP in conjunction with PDGFR positively regulate GAP [1, 3, 4]. Apoptosis negatively regulates GAP [1, 4]. IL15 negatively regulates GAP [1, 4]. IL2 negatively regulates GAP [1, 4].
- P27 [cytosol]: level 1 if S_11 = 1 and not (S_28 = 1); otherwise 0
   inputs: STAT3 [cytosol] (activates), Apoptosis [cytosol] (inhibits)
   STAT3 positively regulates p27 [1, 2, 3].Apoptosis negatively regulates p27.